MNXR185587: reaction in the MetaNetX namespace

Reaction: indol-3-ylmethylisothiocyanate-L-cysteine (MNXM1100699) + 2 H(+) (MNXM1) = 2-Thioxothiazolidine-4-carboxylic acid (MNXM12852) + 3-(aminomethyl)indole (MNXM8101)
Mass and charge balanced.
Compounds:
- indol-3-ylmethylisothiocyanate-L-cysteine (MNXM1100699; seedM:cpd33884), C13H14N3O2S2, charge -1, SMILES [NH3+][C@@H](CSC(=S)[N-]CC1=CNC2=CC=CC=C12)C(=O)[O-]
- H(+) (MNXM1; mnx:PROTON), H, charge 1, SMILES [H+]
- 2-Thioxothiazolidine-4-carboxylic acid (MNXM12852; chebi:166452), C4H5NO2S2, charge 0, SMILES O=C(O)C1CSC(=S)N1
- 3-(aminomethyl)indole (MNXM8101; chebi:136514), C9H11N2, charge 1, SMILES [NH3+]CC1=CNC2=CC=CC=C12

The same reaction in each source database:
- ModelSEED rxn44183: H+ + indol-3-ylmethylisothiocyanate-L-cysteine = 3-aminomethylindole + 2-thioxo1,3-thiazolidine-4-carboxylate
